Reaction class: C1c-C5a:*-*:C1a+C1c+O1a-C1a+C1c+O5a
KEGG reaction class RC00525 (atom-type changes at the reaction centre, the different atoms and the matched atoms)

## Substrate-product pairs
- (R)-Acetoin / (R,R)-Butane-2,3-diol
- L-2-Amino-3-oxobutanoic acid / L-Allothreonine
- (R)-Acetoin / meso-2,3-Butanediol
- (S)-Acetoin / (S,S)-Butane-2,3-diol
- (S)-Acetoin / meso-2,3-Butanediol
- Mithramycin / Mithramycin DK
- Acetoin / (S,S)-Butane-2,3-diol
- 2-Methylacetoacetyl-CoA / (2S,3S)-3-Hydroxy-2-methylbutanoyl-CoA
- Benzyl 2-methyl-3-oxobutanoate / Benzyl (2R,3S)-2-methyl-3-hydroxybutanoate
- Tetrahydrobiopterin / 6-(1'-Hydroxy-2'-oxopropyl)-tetrahydropterin
- L-Threonine / L-2-Amino-3-oxobutanoic acid

## Reactions
- (R,R)-Butane-2,3-diol + NAD+ <=> (R)-Acetoin + NADH + H+ (R02946)
- L-Allothreonine + NADP+ <=> L-2-Amino-3-oxobutanoic acid + NADPH + H+ (R10851)
- meso-2,3-Butanediol + NAD+ <=> (R)-Acetoin + NADH + H+ (R10505)
- (S,S)-Butane-2,3-diol + NAD+ <=> (S)-Acetoin + NADH + H+ (R03707)
- meso-2,3-Butanediol + NAD+ <=> (S)-Acetoin + NADH + H+ (R10504)
- Mithramycin DK <=> Mithramycin (R09354)
- (S,S)-Butane-2,3-diol + NAD+ <=> Acetoin + NADH + H+ (R02344)
- (2S,3S)-3-Hydroxy-2-methylbutanoyl-CoA + NAD+ <=> 2-Methylacetoacetyl-CoA + NADH + H+ (R04203)
- Benzyl (2R,3S)-2-methyl-3-hydroxybutanoate + NADP+ <=> Benzyl 2-methyl-3-oxobutanoate + NADPH + H+ (R04370)
- Tetrahydrobiopterin + NADP+ <=> 6-(1'-Hydroxy-2'-oxopropyl)-tetrahydropterin + NADPH + H+ (R11764)
- L-Threonine + NAD+ <=> L-2-Amino-3-oxobutanoic acid + NADH + H+ (R01465)

## Pathways
- Glycine, serine and threonine metabolism (rn00260)
- Valine, leucine and isoleucine degradation (rn00280)
- Butanoate metabolism (rn00650)
- Folate biosynthesis (rn00790)
- Biosynthesis of type II polyketide products (rn01057)
- Metabolic pathways (rn01100)
- Biosynthesis of secondary metabolites (rn01110)

## Orthologs
- (R,R)-butanediol dehydrogenase / meso-butanediol dehydrogenase / diacetyl reductase [EC:1.1.1.4 1.1.1.- 1.1.1.303] (K00004)
- aldehyde reductase [EC:1.1.1.21] (K00011)
- 3-hydroxyacyl-CoA dehydrogenase [EC:1.1.1.35] (K00022)
- threonine 3-dehydrogenase [EC:1.1.1.103] (K00060)
- 3-hydroxyacyl-CoA dehydrogenase / enoyl-CoA hydratase / 3-hydroxybutyryl-CoA epimerase [EC:1.1.1.35 4.2.1.17 5.1.2.3] (K01782)
- 3-hydroxyacyl-CoA dehydrogenase / enoyl-CoA hydratase / 3-hydroxybutyryl-CoA epimerase / enoyl-CoA isomerase [EC:1.1.1.35 4.2.1.17 5.1.2.3 5.3.3.8] (K01825)
- meso-butanediol dehydrogenase / (S,S)-butanediol dehydrogenase / diacetyl reductase [EC:1.1.1.- 1.1.1.76 1.1.1.304] (K03366)
- enoyl-CoA hydratase / 3-hydroxyacyl-CoA dehydrogenase / 3,2-trans-enoyl-CoA isomerase [EC:4.2.1.17 1.1.1.35 5.3.3.8] (K07514)
- 3-hydroxyacyl-CoA dehydrogenase / 3-hydroxy-2-methylbutyryl-CoA dehydrogenase [EC:1.1.1.35 1.1.1.178] (K08683)
- threonine 3-dehydrogenase [EC:1.1.1.103] (K15789)
- ketoreductase (K15967)
- 3-hydroxy acid dehydrogenase / malonic semialdehyde reductase [EC:1.1.1.381 1.1.1.-] (K16066)
- meso-butanediol dehydrogenase / (S,S)-butanediol dehydrogenase / diacetyl reductase [EC:1.1.1.- 1.1.1.76 1.1.1.304] (K18009)
- alcohol / (R,R)-butanediol / aldehyde dehydrogenase [EC:1.1.1.1 1.1.1.4 1.2.1.3] (K28615)
